RHEA:59056: dissimilatory dimethyldisulfide reductase

Enzyme classification: EC 1.8.1.21, dissimilatory dimethyldisulfide reductase
Equation: 2 methanethiol + NAD(+) = dimethyl disulfide + NADH + H(+)
Participants:
- 2 x methanethiol: CHEBI:16007; formula CH4S, charge 0; SMILES CS
- NAD(+) [NAD(1−)]: CHEBI:57540; formula C21H26N7O14P2, charge -1; SMILES NC(=O)c1ccc[n+]([C@@H]2O[C@H](COP(=O)([O-])OP(=O)([O-])OC[C@H]3O[C@@H](n4cnc5c(N)ncnc54)[C@H](O)[C@@H]3O)[C@@H](O)[C@H]2O)c1
- dimethyl disulfide: CHEBI:4608; formula C2H6S2, charge 0; SMILES CSSC
- NADH [NADH(2−)]: CHEBI:57945; formula C21H27N7O14P2, charge -2; SMILES NC(=O)C1=CN([C@@H]2O[C@H](COP(=O)([O-])OP(=O)([O-])OC[C@H]3O[C@@H](n4cnc5c(N)ncnc54)[C@H](O)[C@@H]3O)[C@@H](O)[C@H]2O)C=CC1
- H(+) [hydron]: CHEBI:15378; formula H, charge 1; SMILES [H+]
Reaction SMILES (left to right): CS.CS.NC(=O)C1=CC=C[N+]([C@@H]2O[C@H](COP(=O)([O-])OP(=O)([O-])OC[C@H]3O[C@@H](N4C=NC5=C4N=CN=C5N)[C@H](O)[C@@H]3O)[C@@H](O)[C@H]2O)=C1>>CSSC.NC(=O)C1=CN([C@@H]2O[C@H](COP(=O)([O-])OP(=O)([O-])OC[C@H]3O[C@@H](N4C=NC5=C4N=CN=C5N)[C@H](O)[C@@H]3O)[C@@H](O)[C@H]2O)C=CC1.[H+]
Status: approved, chemically balanced.
Cross-references: MetaCyc RXN-20086; KEGG R12457
Comment: Published in: Smith, N. A. and Kelly, D. P. Isolation and physiological characterization of authotrophic sulphur bacteria oxidizing dimethyldisulphide as sole source of energy. J. General Microbiol. 134 (1988) 1407–1417 DOI:10.1099/00221287-134-6-1407 Smith, N. A. and Kelly, D. P. Mechanism of oxidation of dimethyl disulphide by Thiobacillus thioparus E6. J. General Microbiol. 134 (1988) 3031–3039 DOI:10.1099/00221287-134-11-3031
